Causal activity model. Organism: Xenopus laevis.

1. activity of idh1.L [morpholino experiment: PMID 41987874]
   part of: pronephros morphogenesis [PMID 41987874]
2. activity of idh2.L [morpholino experiment: PMID 41987874]
   part of: pronephros morphogenesis [PMID 41987874]

Gene products: idh1.L, idh2.L

Model: Isocitrate Dehydrogenases Idh1 and Idh2 Regulate Pronephric Morphogenesis in Xenopus laevis.